5-phosphooligonucleotides (cpd22168) in ModelSEED biochemistry

formula C15H21O19P4R4, charge -5; SMILES *OP(=O)([O-])O[C@H]1C[C@H](*)O[C@@H]1COP(=O)([O-])O[C@H]1C[C@H](*)O[C@@H]1COP(=O)([O-])O[C@H]1C[C@H](*)O[C@@H]1COP(=O)([O-])[O-]

Synonyms: a 5'-phosphooligonucleotide

MetaCyc 5-phosphooligonucleotides

Formed in:
- Double-Stranded-DNAs <=> 5-phosphodinucleotides + 5-phosphooligonucleotides (rxn17813, EC 3.1.21.1)
- Double-Stranded-DNA-with-5-CC-3s <=> 5-phosphooligonucleotides (rxn17818, EC 3.1.21.6)
- H2O + Polynucleotide-Holder <=> 5-Phosphomononucleotides + 5-phosphooligonucleotides (rxn17857, EC 3.1.30.1, 3.1.30.2)
- Double-Stranded-DNAs <=> 5-phosphooligonucleotides (rxn26019, EC 3.1.11.5)
- H2O + Double-Stranded-DNAs <=> 2 5-phosphooligonucleotides (rxn41343, EC 3.1.11.5, 3.1.21.1)
- H2O + Double-Stranded-DNA-with-5-CC-3s <=> 5-phosphooligonucleotides (rxn43160, EC 3.1.21.6)
- H2O + Single-Stranded-DNAs <=> 5-phosphooligonucleotides (rxn45605, EC 3.1.21.2)
- H2O + an ssDNA with an apurinic/apyrimidinic site <=> 5-phosphooligonucleotides (rxn57858)